Type: complex
Organism: Homo sapiens

Curated causal relations that act on it:
POLDIP3 (Polymerase delta-interacting protein 3) up-regulates the activity of [this complex] by binding.
  Evidence (PMID 22928037; Homo sapiens, HeLa cell): PDIP3 and ZC11A Function in mRNA Export. PDIP3 and ZC11A associate with UAP56 and the [this complex] in an ATP-dependent manner.

ZC3H11A (Zinc finger CCCH domain-containing protein 11A) up-regulates the activity of [this complex] by binding.
  Evidence (PMID 22928037; Homo sapiens, HeLa cell): PDIP3 and ZC11A Function in mRNA Export. PDIP3 and ZC11A associate with UAP56 and the [this complex] in an ATP-dependent manner.

ALYREF (THO complex subunit 4) is a component of [this complex].
  Evidence (PMID 33191911; Homo sapiens): The [this complex] is found in all eukaryotes and contains the multi-subunit THO complex, the DEXD-box RNA helicase UAP56/DDX39B (yeast Sub2), and an RNA export adapter such as ALYREF (yeast Yra1). The human THO complex comprises six subunits, THOC1, −2, –3, −5, –6, and −7, of which four have known counterparts in the yeast Saccharomyces cerevisiae (Sc): THOC1 (yeast Hpr1), −2 (yeast Tho2), −3 (yeast Tex3), and −7 (yeast Mft1) . In this study we focus on the conserved [this complex] (Heath et al., 2016; Xie and Ren, 2019): THO–UAP56/DDX39B–ALYREF, and hereafter refer to UAP56/DDX39B as UAP56.

DDX39B (Spliceosome RNA helicase DDX39B) is a component of [this complex].
  Evidence (PMID 33191911; Homo sapiens): The [this complex] is found in all eukaryotes and contains the multi-subunit THO complex, the DEXD-box RNA helicase UAP56/DDX39B (yeast Sub2), and an RNA export adapter such as ALYREF (yeast Yra1). The human THO complex comprises six subunits, THOC1, −2, –3, −5, –6, and −7, of which four have known counterparts in the yeast Saccharomyces cerevisiae (Sc): THOC1 (yeast Hpr1), −2 (yeast Tho2), −3 (yeast Tex3), and −7 (yeast Mft1) . In this study we focus on the conserved [this complex] (Heath et al., 2016; Xie and Ren, 2019): THO–UAP56/DDX39B–ALYREF, and hereafter refer to UAP56/DDX39B as UAP56.

THOC1 (THO complex subunit 1) is a component of [this complex].
  Evidence (PMID 33191911; Homo sapiens): The [this complex] is found in all eukaryotes and contains the multi-subunit THO complex, the DEXD-box RNA helicase UAP56/DDX39B (yeast Sub2), and an RNA export adapter such as ALYREF (yeast Yra1). The human THO complex comprises six subunits, THOC1, −2, –3, −5, –6, and −7, of which four have known counterparts in the yeast Saccharomyces cerevisiae (Sc): THOC1 (yeast Hpr1), −2 (yeast Tho2), −3 (yeast Tex3), and −7 (yeast Mft1) . In this study we focus on the conserved [this complex] (Heath et al., 2016; Xie and Ren, 2019): THO–UAP56/DDX39B–ALYREF, and hereafter refer to UAP56/DDX39B as UAP56.

THOC2 (THO complex subunit 2) is a component of [this complex].
  Evidence (PMID 33191911; Homo sapiens): The [this complex] is found in all eukaryotes and contains the multi-subunit THO complex, the DEXD-box RNA helicase UAP56/DDX39B (yeast Sub2), and an RNA export adapter such as ALYREF (yeast Yra1). The human THO complex comprises six subunits, THOC1, −2, –3, −5, –6, and −7, of which four have known counterparts in the yeast Saccharomyces cerevisiae (Sc): THOC1 (yeast Hpr1), −2 (yeast Tho2), −3 (yeast Tex3), and −7 (yeast Mft1) . In this study we focus on the conserved [this complex] (Heath et al., 2016; Xie and Ren, 2019): THO–UAP56/DDX39B–ALYREF, and hereafter refer to UAP56/DDX39B as UAP56.

THOC3 (THO complex subunit 3) is a component of [this complex].
  Evidence (PMID 33191911; Homo sapiens): The [this complex] is found in all eukaryotes and contains the multi-subunit THO complex, the DEXD-box RNA helicase UAP56/DDX39B (yeast Sub2), and an RNA export adapter such as ALYREF (yeast Yra1). The human THO complex comprises six subunits, THOC1, −2, –3, −5, –6, and −7, of which four have known counterparts in the yeast Saccharomyces cerevisiae (Sc): THOC1 (yeast Hpr1), −2 (yeast Tho2), −3 (yeast Tex3), and −7 (yeast Mft1) . In this study we focus on the conserved [this complex] (Heath et al., 2016; Xie and Ren, 2019): THO–UAP56/DDX39B–ALYREF, and hereafter refer to UAP56/DDX39B as UAP56.

THOC5 (THO complex subunit 5) is a component of [this complex].
  Evidence (PMID 33191911; Homo sapiens): The [this complex] is found in all eukaryotes and contains the multi-subunit THO complex, the DEXD-box RNA helicase UAP56/DDX39B (yeast Sub2), and an RNA export adapter such as ALYREF (yeast Yra1). The human THO complex comprises six subunits, THOC1, −2, –3, −5, –6, and −7, of which four have known counterparts in the yeast Saccharomyces cerevisiae (Sc): THOC1 (yeast Hpr1), −2 (yeast Tho2), −3 (yeast Tex3), and −7 (yeast Mft1) . In this study we focus on the conserved [this complex] (Heath et al., 2016; Xie and Ren, 2019): THO–UAP56/DDX39B–ALYREF, and hereafter refer to UAP56/DDX39B as UAP56.

THOC6 (THO complex subunit 6) is a component of [this complex].
  Evidence (PMID 33191911; Homo sapiens): The [this complex] is found in all eukaryotes and contains the multi-subunit THO complex, the DEXD-box RNA helicase UAP56/DDX39B (yeast Sub2), and an RNA export adapter such as ALYREF (yeast Yra1). The human THO complex comprises six subunits, THOC1, −2, –3, −5, –6, and −7, of which four have known counterparts in the yeast Saccharomyces cerevisiae (Sc): THOC1 (yeast Hpr1), −2 (yeast Tho2), −3 (yeast Tex3), and −7 (yeast Mft1) . In this study we focus on the conserved [this complex] (Heath et al., 2016; Xie and Ren, 2019): THO–UAP56/DDX39B–ALYREF, and hereafter refer to UAP56/DDX39B as UAP56.

THOC7 (THO complex subunit 7) is a component of [this complex].
  Evidence (PMID 33191911; Homo sapiens): The [this complex] is found in all eukaryotes and contains the multi-subunit THO complex, the DEXD-box RNA helicase UAP56/DDX39B (yeast Sub2), and an RNA export adapter such as ALYREF (yeast Yra1). The human THO complex comprises six subunits, THOC1, −2, –3, −5, –6, and −7, of which four have known counterparts in the yeast Saccharomyces cerevisiae (Sc): THOC1 (yeast Hpr1), −2 (yeast Tho2), −3 (yeast Tex3), and −7 (yeast Mft1) . In this study we focus on the conserved [this complex] (Heath et al., 2016; Xie and Ren, 2019): THO–UAP56/DDX39B–ALYREF, and hereafter refer to UAP56/DDX39B as UAP56.

Regulated entity: TREX complex
Identifier: SIGNOR-C444
Members: THOC5, DDX39B, THOC7, ALYREF, THOC6, THOC2, THOC1, THOC3